EC 3.5.3.14: amidinoaspartase

Reaction catalysed:
- N-amidino-L-aspartate + H2O = urea + L-aspartate
Comments:
- Also acts slowly on N-amidino-L-glutamate.
Class: Hydrolases (EC 3.-.-.-) > Acting on carbon-nitrogen bonds, other than peptide bonds (EC 3.5.-.-) > In linear amidines (EC 3.5.3.-)
Rhea reactions: N-amidino-L-aspartate + H2O = urea + L-aspartate (RHEA:14849)
